Candidate Homo sapiens genes, from OCR of the figure and alias matching: HES5, HES2, HES4, NOTCH4, NOTCH3, NOTCH1, HES7, HES1, HES3, NOTCH2, HES6

Caption: . Core Notch-Delta signaling pathway.
Paper: An Expanded Notch-Delta Model Exhibiting Long-Range Patterning and Incorporating MicroRNA Regulation. Jerry S. Chen, et al. PLoS Comput Biol. 2014 Jun;10(6):e1003655. PMC4063677, F1
Pathway figure: An Expanded Notch-Delta Model Exhibiting Long-Range Patterning and Incorporating MicroRNA Regulation
